ferulic acid
Mus musculus, Comparative Toxicogenomics Database, MeSH C004999

Ferulic acid results in increased expression of mRNA:
- Il6, Pik3r1, Pparg, Slc2a4, Tnf (PMID 21870829)
- Nfe2l2, Star (PMID 30503583)

Ferulic acid results in decreased expression of mRNA:
- Fasn, Hmgcr (PMID 21870829)
- Ppargc1a (PMID 30503583)

Ferulic acid results in increased activity of protein:
- Cat, Gsr (PMID 20573577)

Ferulic acid results in decreased expression of protein:
- Apob (PMID 20573577)

Ferulic acid results in increased expression of protein:
- Slc2a2 (PMID 37393015)

Interactions in context:
- ferulic acid inhibits the reaction [Silicon Dioxide results in increased expression of ACTA2 protein] (PMID 33428986)
- ferulic acid inhibits the reaction [Silicon Dioxide results in increased expression of ALB protein] (PMID 33428986)
- ferulic acid inhibits the reaction [tyloxapol results in decreased expression of ALB mRNA] (PMID 37076581)
- ferulic acid inhibits the reaction [Lipopolysaccharides results in increased expression of C3 protein] (PMID 33140555)
- ferulic acid inhibits the reaction [sodium arsenite results in decreased activity of CAT protein] (PMID 37393015)
- ferulic acid inhibits the reaction [[sodium arsenite results in increased abundance of Arsenic] which results in decreased activity of CAT protein] (PMID 38881217)
- ferulic acid inhibits the reaction [Lipopolysaccharides results in increased expression of CCL2 protein] (PMID 33140555)
- ferulic acid inhibits the reaction [Silicon Dioxide results in decreased expression of CDH1 protein] (PMID 33428986)
- ferulic acid inhibits the reaction [[sodium arsenite results in increased abundance of Arsenic] which results in decreased expression of CLDN1 protein] (PMID 38881217)
- ferulic acid inhibits the reaction [Silicon Dioxide results in increased expression of COL1A2 protein] (PMID 33428986)
- ferulic acid inhibits the reaction [Silicon Dioxide results in increased expression of CTGF protein] (PMID 33428986)
- ferulic acid analog promotes the reaction [Colforsin results in increased expression of FDX1 mRNA] (PMID 36279966)
- ferulic acid inhibits the reaction [sodium arsenite results in increased activity of GPT protein] (PMID 37393015)
- ferulic acid inhibits the reaction [[sodium arsenite results in increased abundance of Arsenic] which results in decreased expression of HMOX1 protein] (PMID 38881217)
- ferulic acid inhibits the reaction [Imiquimod results in decreased expression of IL11 mRNA] (PMID 31054998)
- ferulic acid inhibits the reaction [Imiquimod results in decreased expression of IL11RA1 mRNA] (PMID 31054998)
- ferulic acid inhibits the reaction [Imiquimod results in decreased expression of IL11RA2 mRNA] (PMID 31054998)
- ferulic acid inhibits the reaction [Imiquimod results in increased expression of IL12B mRNA] (PMID 31054998)
- ferulic acid inhibits the reaction [Imiquimod results in increased expression of IL13RA1 mRNA] (PMID 31054998)
- ferulic acid inhibits the reaction [Imiquimod results in increased expression of IL17A mRNA] (PMID 31054998)
- ferulic acid inhibits the reaction [Imiquimod results in increased expression of IL17A protein] (PMID 31054998)
- ferulic acid inhibits the reaction [Imiquimod results in decreased expression of IL17B mRNA] (PMID 31054998)
- ferulic acid inhibits the reaction [Imiquimod results in decreased expression of IL17RB mRNA] (PMID 31054998)
- ferulic acid inhibits the reaction [Imiquimod results in increased expression of IL18 mRNA] (PMID 31054998)
- ferulic acid inhibits the reaction [Imiquimod results in increased expression of IL18RAP mRNA] (PMID 31054998)
- ferulic acid inhibits the reaction [Imiquimod results in increased expression of IL1A mRNA] (PMID 31054998)
- ferulic acid inhibits the reaction [Imiquimod results in increased expression of IL1B mRNA] (PMID 31054998)
- ferulic acid inhibits the reaction [Imiquimod results in increased expression of IL1B protein] (PMID 31054998)
- ferulic acid inhibits the reaction [Lipopolysaccharides results in increased expression of IL1B protein] (PMID 33140555)
- ferulic acid inhibits the reaction [Silicon Dioxide results in increased expression of IL1B protein] (PMID 33428986)
- ferulic acid inhibits the reaction [Imiquimod results in decreased expression of IL1F10 mRNA] (PMID 31054998)
- ferulic acid inhibits the reaction [Imiquimod results in increased expression of IL20 mRNA] (PMID 31054998)
- ferulic acid inhibits the reaction [Imiquimod results in increased expression of IL20RB mRNA] (PMID 31054998)
- ferulic acid inhibits the reaction [Imiquimod results in increased expression of IL22RA1 mRNA] (PMID 31054998)
- ferulic acid inhibits the reaction [Imiquimod results in increased expression of IL23A mRNA] (PMID 31054998)
- ferulic acid inhibits the reaction [Imiquimod results in increased expression of IL23A protein] (PMID 31054998)
- ferulic acid inhibits the reaction [Imiquimod results in increased expression of IL27 mRNA] (PMID 31054998)
- ferulic acid inhibits the reaction [Imiquimod results in increased expression of IL33 mRNA] (PMID 31054998)
- ferulic acid inhibits the reaction [Imiquimod results in increased expression of IL36A mRNA] (PMID 31054998)
- ferulic acid inhibits the reaction [Imiquimod results in increased expression of IL36B mRNA] (PMID 31054998)
- ferulic acid inhibits the reaction [Imiquimod results in increased expression of IL36G mRNA] (PMID 31054998)
- ferulic acid inhibits the reaction [Imiquimod results in increased expression of IL36RN mRNA] (PMID 31054998)
- ferulic acid inhibits the reaction [Lipopolysaccharides results in increased expression of IL6 protein] (PMID 33140555)
- ferulic acid inhibits the reaction [Silicon Dioxide results in increased expression of IL6 protein] (PMID 33428986)
- ferulic acid inhibits the reaction [tyloxapol results in increased expression of IL6 mRNA] (PMID 37076581)
- ferulic acid inhibits the reaction [Imiquimod results in increased expression of IL7 mRNA] (PMID 31054998)
- ferulic acid inhibits the reaction [Imiquimod results in increased expression of IL7R mRNA] (PMID 31054998)
- ferulic acid inhibits the reaction [Imiquimod results in decreased expression of IL9R mRNA] (PMID 31054998)
- ferulic acid inhibits the reaction [Imiquimod results in increased expression of IRAK2 mRNA] (PMID 31054998)
- ferulic acid inhibits the reaction [Imiquimod results in increased expression of IRAK3 mRNA] (PMID 31054998)
- ferulic acid inhibits the reaction [Carbon Tetrachloride results in increased phosphorylation of and results in increased localization of JUN protein] (PMID 21291945)
- ferulic acid inhibits the reaction [Carbon Tetrachloride results in increased phosphorylation of MAPK8 protein] (PMID 21291945)
- ferulic acid inhibits the reaction [Lipopolysaccharides results in increased activity of MPO protein] (PMID 33140555)
- ferulic acid inhibits the reaction [sodium arsenate results in decreased expression of NFE2L2 mRNA] (PMID 30503583)
- ferulic acid inhibits the reaction [[sodium arsenite results in increased abundance of Arsenic] which results in decreased expression of NFE2L2 protein] (PMID 38881217)
- ferulic acid inhibits the reaction [Lipopolysaccharides results in increased phosphorylation of NFKBIA protein] (PMID 33140555)
- ferulic acid inhibits the reaction [Carbon Tetrachloride results in increased expression of NOS2 mRNA] (PMID 21291945)
- ferulic acid inhibits the reaction [Carbon Tetrachloride results in increased expression of NOS2 protein] (PMID 21291945)
- ferulic acid inhibits the reaction [Lipopolysaccharides results in increased activity of NOS2 protein] (PMID 22366099)
- ferulic acid inhibits the reaction [Lipopolysaccharides results in increased expression of NOS2 mRNA] (PMID 22366099)
- ferulic acid inhibits the reaction [Lipopolysaccharides results in increased expression of NOS2 protein] (PMID 22366099)
- [ferulic acid results in decreased expression of NOS2 protein] which results in decreased chemical synthesis of Nitric Oxide (PMID 22366099)
- ferulic acid inhibits the reaction [[sodium arsenite results in increased abundance of Arsenic] which results in decreased expression of OCLN protein] (PMID 38881217)
- ferulic acid inhibits the reaction [sodium arsenite results in decreased expression of PPARG protein] (PMID 37393015)
- ferulic acid inhibits the reaction [sodium arsenate results in increased expression of PPARGC1A mRNA] (PMID 30503583)
- ferulic acid analog inhibits the reaction [Lipopolysaccharides results in increased expression of PTGS2 mRNA] (PMID 17436566)
- ferulic acid inhibits the reaction [Carbon Tetrachloride results in increased expression of PTGS2 mRNA] (PMID 21291945)
- ferulic acid inhibits the reaction [Carbon Tetrachloride results in increased expression of PTGS2 protein] (PMID 21291945)
- ferulic acid inhibits the reaction [Carbon Tetrachloride results in increased activity of and results in increased localization of RELA protein] (PMID 21291945)
- ferulic acid inhibits the reaction [Lipopolysaccharides results in increased phosphorylation of RELA protein] (PMID 33140555)
- ferulic acid inhibits the reaction [[sodium arsenite results in increased abundance of Arsenic] which results in increased phosphorylation of RELA protein] (PMID 38881217)
- ferulic acid inhibits the reaction [sodium arsenite results in decreased expression of SLC2A2 protein] (PMID 37393015)
- ferulic acid inhibits the reaction [Silicon Dioxide results in increased expression of SNAI2 protein] (PMID 33428986)
- ferulic acid analog promotes the reaction [Colforsin results in increased expression of STAR mRNA] (PMID 36279966)
- ferulic acid analog promotes the reaction [Colforsin results in increased expression of STAR protein] (PMID 36279966)
- ferulic acid inhibits the reaction [sodium arsenate results in decreased expression of STAR mRNA] (PMID 30503583)
- ferulic acid inhibits the reaction [[sodium arsenite results in increased abundance of Arsenic] which results in decreased expression of TJP1 protein] (PMID 38881217)
- ferulic acid inhibits the reaction [Carbon Tetrachloride results in increased expression of TLR2 mRNA] (PMID 21291945)
- ferulic acid inhibits the reaction [Carbon Tetrachloride results in increased expression of TLR2 protein] (PMID 21291945)
- ferulic acid inhibits the reaction [Carbon Tetrachloride results in increased expression of TLR4 mRNA] (PMID 21291945)
- ferulic acid inhibits the reaction [Carbon Tetrachloride results in increased expression of TLR4 protein] (PMID 21291945)
- ferulic acid inhibits the reaction [Lipopolysaccharides results in increased expression of TLR4 protein] (PMID 33140555)
- ferulic acid inhibits the reaction [Carbon Tetrachloride results in increased expression of TNF mRNA] (PMID 21291945)
- ferulic acid inhibits the reaction [Carbon Tetrachloride results in increased expression of TNF protein] (PMID 21291945)
- ferulic acid inhibits the reaction [Lipopolysaccharides results in increased expression of TNF protein] (PMID 33140555)
- ferulic acid inhibits the reaction [Silicon Dioxide results in increased expression of TNF protein] (PMID 33428986)
- ferulic acid inhibits the reaction [sodium arsenite results in increased expression of TNF protein] (PMID 37393015)
- ferulic acid inhibits the reaction [tyloxapol results in increased expression of TNF mRNA] (PMID 37076581)
- ferulic acid inhibits the reaction [tyloxapol results in increased expression of VEGFA mRNA] (PMID 37076581)
- ferulic acid inhibits the reaction [Silicon Dioxide results in increased expression of VIM protein] (PMID 33428986)

Effects on cell and tissue processes:
- ferulic acid results in decreased acetyl-CoA carboxylase activity, in Embryo, Mammalian, Fibroblasts (PMID 39695227)
- ferulic acid inhibits the reaction [sodium arsenite results in increased alkaline phosphatase activity], in Serum (PMID 37393015)
- ferulic acid results in increased AMP-activated protein kinase activity, in Embryo, Mammalian, Fibroblasts (PMID 39695227)
- ferulic acid inhibits the reaction [[sodium arsenite results in increased abundance of Arsenic] which results in decreased catalase activity], in Colon (PMID 38881217)
- ferulic acid inhibits the reaction [[[sodium arsenite results in increased abundance of Arsenic] which results in decreased catalase activity] which results in decreased activity of CAT protein], in Colon (PMID 38881217)
- ferulic acid inhibits the reaction [[[sodium arsenite results in increased abundance of Arsenic] which results in increased detection of oxidative stress] which results in decreased catalase activity], in Colon (PMID 38881217)
- ferulic acid inhibits the reaction [[[[sodium arsenite results in increased abundance of Arsenic] which results in increased detection of oxidative stress] which results in decreased catalase activity] which results in decreased activity of CAT protein], in Colon (PMID 38881217)
- ferulic acid inhibits the reaction [sodium arsenate results in decreased cell redox homeostasis], in Testis (PMID 30503583)
- ferulic acid inhibits the reaction [[sodium arsenate results in decreased cell redox homeostasis] which results in decreased abundance of Antioxidants], in Testis (PMID 30503583)
- ferulic acid inhibits the reaction [[sodium arsenite affects cholesterol metabolic process] which results in increased abundance of Cholesterol], in Serum (PMID 37393015)
- ferulic acid inhibits the reaction [[tyloxapol affects cholesterol metabolic process] which results in decreased abundance of Cholesterol, HDL], in Serum (PMID 37076581)
- ferulic acid inhibits the reaction [[tyloxapol affects cholesterol metabolic process] which results in increased abundance of Cholesterol], in Serum (PMID 37076581)
- ferulic acid inhibits the reaction [[tyloxapol affects cholesterol metabolic process] which results in increased abundance of Cholesterol, LDL], in Serum (PMID 37076581)
- ferulic acid inhibits the reaction [Silicon Dioxide results in increased collagen biosynthetic process], in Lung (PMID 33428986)
- ferulic acid inhibits the reaction [[Silicon Dioxide affects detection of oxidative stress] which results in increased abundance of Nitrites], in Lung (PMID 33428986)
- ferulic acid inhibits the reaction [[[sodium arsenite results in increased abundance of Arsenic] which results in increased detection of oxidative stress] which results in decreased abundance of Glutathione], in Colon (PMID 38881217)
- ferulic acid inhibits the reaction [[[sodium arsenite results in increased abundance of Arsenic] which results in increased detection of oxidative stress] which results in decreased superoxide dismutase activity], in Colon (PMID 38881217)
- ferulic acid inhibits the reaction [[[sodium arsenite results in increased abundance of Arsenic] which results in increased detection of oxidative stress] which results in increased abundance of Malondialdehyde], in Colon (PMID 38881217)
- ferulic acid inhibits the reaction [[sodium arsenite results in increased detection of oxidative stress] which results in increased abundance of Thiobarbituric Acid Reactive Substances], in Liver (PMID 37393015)
- ferulic acid inhibits the reaction [[sodium arsenite results in increased abundance of Arsenic] which results in decreased epithelial cell-cell adhesion], in Colon, Mucous Membrane (PMID 38881217)
- ferulic acid inhibits the reaction [Silicon Dioxide results in increased extracellular matrix assembly], in Lung (PMID 33428986)
- ferulic acid inhibits the reaction [[Silicon Dioxide affects glutathione metabolic process] which results in decreased abundance of Glutathione], in Lung (PMID 33428986)
- ferulic acid inhibits the reaction [sodium arsenate results in increased glutathione metabolic process], in Testis (PMID 30503583)
- ferulic acid inhibits the reaction [[sodium arsenate results in increased glutathione metabolic process] which results in decreased abundance of Glutathione], in Testis (PMID 30503583)
- ferulic acid inhibits the reaction [[[sodium arsenite results in increased abundance of Arsenic] which affects glutathione metabolic process] which results in decreased abundance of Glutathione], in Colon (PMID 38881217)
- ferulic acid inhibits the reaction [sodium arsenite results in decreased glutathione peroxidase activity], in Liver (PMID 37393015)
- ferulic acid inhibits the reaction [[Silicon Dioxide results in increased inflammatory response] which results in increased leukocyte migration], in Lung, Leukocytes (PMID 33428986)
- ferulic acid inhibits the reaction [[Silicon Dioxide results in increased inflammatory response] which results in increased lymphocyte migration], in Lung, Lymphocytes (PMID 33428986)
- ferulic acid inhibits the reaction [[Silicon Dioxide results in increased inflammatory response] which results in increased macrophage migration], in Lung, Macrophages (PMID 33428986)
- ferulic acid inhibits the reaction [[Silicon Dioxide results in increased inflammatory response] which results in increased neutrophil migration], in Lung, Neutrophils (PMID 33428986)
- ferulic acid inhibits the reaction [sodium arsenite results in increased L-aspartate:2-oxoglutarate aminotransferase activity], in Serum (PMID 37393015)
- ferulic acid inhibits the reaction [Lipopolysaccharides results in increased leukocyte migration involved in inflammatory response], in Lung (PMID 33140555)
- ferulic acid inhibits the reaction [[sodium arsenite results in increased abundance of Arsenic] which results in increased leukocyte migration involved in inflammatory response], in Colon, Mucous Membrane (PMID 38881217)
- ferulic acid inhibits the reaction [Griseofulvin results in increased lipid catabolic process], in Liver (PMID 24523661)
- ferulic acid inhibits the reaction [[Silicon Dioxide affects lipid catabolic process] which results in increased abundance of Malondialdehyde], in Lung (PMID 33428986)
- ferulic acid inhibits the reaction [sodium arsenate results in increased lipid oxidation], in Testis (PMID 30503583)
- ferulic acid inhibits the reaction [[sodium arsenate results in increased lipid oxidation] which results in increased abundance of Malondialdehyde], in Testis (PMID 30503583)
- ferulic acid inhibits the reaction [[[sodium arsenite results in increased abundance of Arsenic] which results in increased lipid oxidation] which results in increased abundance of Malondialdehyde], in Colon (PMID 38881217)
- ferulic acid inhibits the reaction [Silicon Dioxide results in increased mast cell migration], in Lung (PMID 33428986)
- ferulic acid inhibits the reaction [sodium arsenate results in increased negative regulation of flagellated sperm motility], in Spermatozoa (PMID 30503583)
- ferulic acid inhibits the reaction [sodium arsenate results in decreased positive regulation of mitochondrial membrane potential], in Testis, Spermatozoa (PMID 30503583)
- ferulic acid inhibits the reaction [sodium arsenate results in increased positive regulation of necrotic cell death], in Testis, Spermatozoa (PMID 30503583)
- ferulic acid analog affects reactive oxygen species metabolic process, in Leydig Cells, Cell Line (PMID 36279966)
- [ferulic acid analog affects reactive oxygen species metabolic process] which results in increased abundance of Reactive Oxygen Species, in Leydig Cells, Cell Line (PMID 36279966)
- ferulic acid inhibits the reaction [sodium arsenite results in decreased superoxide dismutase activity], in Liver (PMID 37393015)
- ferulic acid inhibits the reaction [[sodium arsenite results in increased abundance of Arsenic] which results in decreased superoxide dismutase activity], in Colon (PMID 38881217)
- ferulic acid inhibits the reaction [[sodium arsenite affects triglyceride metabolic process] which results in increased abundance of Triglycerides], in Serum (PMID 37393015)
- ferulic acid inhibits the reaction [[tyloxapol affects triglyceride metabolic process] which results in increased abundance of Triglycerides], in Serum (PMID 37076581)
